Caption: Overview of the HH signaling network. HH signaling is initiated upon binding of a HH protein to its receptor PTC, which de-represses SMO. In the canonical pathway, SMO activation leads to increased transcriptional activity of the GLI family of transcription factors. GLI-independent actions of PTC and SMO are collectively known as “non-canonical” signaling.
Paper: Cholesterol and its derivatives in Sonic Hedgehog signaling and Cancer. Natalia A. Riobo. Curr Opin Pharmacol. ;12(6):736-741. PMC3675894, F1
Pathway figure: Overview of the HH signaling network
